sibutramine
Mus musculus, Comparative Toxicogenomics Database, MeSH C058254

Effects on cell and tissue processes:
- Propranolol inhibits the reaction [sibutramine metabolite results in increased lipid catabolic process], in Adipocytes (PMID 17111299)
- sibutramine metabolite results in increased lipid catabolic process, in Adipocytes (PMID 17111299)
